L-rhamnose degradation I

6 reactions in ModelSEED biochemistry, ordered through shared intermediates.

1. RXN0-5306.c (rxn26307): alpha-L-Rhamnose <=> beta-L-Rhamnose. EC 5.1.3.-, 5.1.3.32; dG'0 0.0 +/- 0.0 kcal/mol (eQuilibrator)
2. L-Rhamnose ketol-isomerase (rxn15337): beta-L-Rhamnose <=> L-Rhamnulose. EC 5.3.1.14; dG'0 0.2 +/- 0.6 kcal/mol (openTECR)
3. ATP:L-rhamnulose 1-phosphotransferase (rxn02161): ATP + L-Rhamnulose <=> ADP + H+ + L-Rhamnulose 1-phosphate. EC 2.7.1.5; dG'0 -3.1 +/- 1.5 kcal/mol (dGPredictor)
4. L-Rhamnulose-1-phosphate lactaldehyde-lyase (rxn01621): L-Rhamnulose 1-phosphate <=> Glycerone-phosphate + L-Lactaldehyde. EC 4.1.2.19; dG'0 1.5 +/- 0.0 kcal/mol (openTECR)
5. unnamed reaction (rxn41328): L-Rhamnulose <=> CPD-16567. dG'0 -0.4 +/- 0.2 kcal/mol (eQuilibrator)
6. unnamed reaction (rxn43037): ATP + CPD-16567 <=> ADP + H+ + L-Rhamnulose 1-phosphate. EC 2.7.1.5; dG'0 0.4 +/- 0.7 kcal/mol (eQuilibrator)

Classes: L-rhamnose Degradation; Sugar Degradation; Carbohydrate Degradation; Degradation/Utilization/Assimilation

Contained in: superpathway of fucose and rhamnose degradation